N1b-N1c:*-P1a:C1b+C1b-C1b+C1b
KEGG reaction class RC02244 (atom-type changes at the reaction centre, the different atoms and the matched atoms)

Substrate-product pairs:
  Carboxyphosphamide / Nornitrogen mustard

Reactions:
  Carboxyphosphamide <=> Nornitrogen mustard (R08284)
